SBML model, repository systemsomicslab/MSLipidMapper: Metabolism of lipids (part 9 of 11)

Organism: Schizosaccharomyces pombe 972h-
Annotated as: Reactome R-SPO-556833, GO:0006629

This event has been computationally inferred from an event that has been demonstrated in another species.The inference is based on the homology mapping from PANTHER. Briefly, reactions for which all involved PhysicalEntities (in input, output and catalyst) have a mapped orthologue/paralogue (for complexes at least 75% of components must have a mapping) are inferred to the other species. High level events are also inferred for these events to allow for easier navigation.More details and caveats of the event inference in Reactome. For details on PANTHER see also: http://www.pantherdb.org/about.jsp

129. LTD4 is converted to LTE4 by DPEP1/2: LTD4 [extracellular region] [extracellular region] + H2O [extracellular region] [extracellular region] => Gly [extracellular region] [extracellular region] + LTE4 [extracellular region] [extracellular region]
   catalyst: DPEP1,2 dimers [plasma membrane] [plasma membrane]
   Reactome R-SPO-266012, GO:0016805, EC 3.4.13.18, EC 3.4.13.19, EC 3.4.13.21
   This event has been computationally inferred from an event that has been demonstrated in another species.The inference is based on the homology mapping from PANTHER. Briefly, reactions for which all involved PhysicalEntities (in input, output and catalyst) have a mapped orthologue/paralogue (for complexes at least 75% of components must have a mapping) are inferred to the other species. High level events are also inferred for these events to allow for easier navigation.More details and caveats of the event inference in Reactome. For details on PANTHER see also: http://www.pantherdb.org/about.jsp
130. PI3P is dephosphorylated to PI by MTM proteins at the early endosome membrane: PI3P [early endosome membrane] [early endosome membrane] + H2O [cytosol] [cytosol] => PI [early endosome membrane] [early endosome membrane] + Pi [cytosol] [cytosol]
   catalyst: MTM1,MTMR2,MTMR4,MTMR7 [cytosol] [cytosol]
   Reactome R-SPO-1676141, GO:0004438, EC 3.1.3.64
   This event has been computationally inferred from an event that has been demonstrated in another species.The inference is based on the homology mapping from PANTHER. Briefly, reactions for which all involved PhysicalEntities (in input, output and catalyst) have a mapped orthologue/paralogue (for complexes at least 75% of components must have a mapping) are inferred to the other species. High level events are also inferred for these events to allow for easier navigation.More details and caveats of the event inference in Reactome. For details on PANTHER see also: http://www.pantherdb.org/about.jsp
131. 4-carboxycholesta-8(9),24-dien-3beta-ol is decarboxylated and oxidized to form cholesta-8(9),24-dien-3-one (zymosterone): 4CZYMOL [endoplasmic reticulum membrane] [endoplasmic reticulum membrane] + NAD+ [cytosol] [cytosol] => NADH [cytosol] [cytosol] + H+ [cytosol] [cytosol] + ZYMONE [endoplasmic reticulum membrane] [endoplasmic reticulum membrane] + CO2 [cytosol] [cytosol]
   catalyst: NSDHL [endoplasmic reticulum membrane] [endoplasmic reticulum membrane]
   Reactome R-SPO-194718, GO:0000252, EC 1.1.1.170
   This event has been computationally inferred from an event that has been demonstrated in another species.The inference is based on the homology mapping from PANTHER. Briefly, reactions for which all involved PhysicalEntities (in input, output and catalyst) have a mapped orthologue/paralogue (for complexes at least 75% of components must have a mapping) are inferred to the other species. High level events are also inferred for these events to allow for easier navigation.More details and caveats of the event inference in Reactome. For details on PANTHER see also: http://www.pantherdb.org/about.jsp
132. 2-acyl LPS is acylated to PS by LPSAT: acyl-CoA [cytosol] [cytosol] + 2-acyl LPS [endoplasmic reticulum membrane] [endoplasmic reticulum membrane] => CoA-SH [cytosol] [cytosol] + PS [endoplasmic reticulum membrane] [endoplasmic reticulum membrane]
   catalyst: ale1 [endoplasmic reticulum membrane] [endoplasmic reticulum membrane] (species_11070541)
   Reactome R-SPO-1482691, GO:0047144, EC 2.3.1.52
   This event has been computationally inferred from an event that has been demonstrated in another species.The inference is based on the homology mapping from PANTHER. Briefly, reactions for which all involved PhysicalEntities (in input, output and catalyst) have a mapped orthologue/paralogue (for complexes at least 75% of components must have a mapping) are inferred to the other species. High level events are also inferred for these events to allow for easier navigation.More details and caveats of the event inference in Reactome. For details on PANTHER see also: http://www.pantherdb.org/about.jsp
133. PI5P is phosphorylated to PI(4,5)P2 by PIP4K2 dimers at the plasma membrane: ATP [cytosol] [cytosol] + PI5P [plasma membrane] [plasma membrane] => ADP [cytosol] [cytosol] + PI(4,5)P2 [plasma membrane] [plasma membrane]
   catalyst: PIP4K2 dimers [cytosol] [cytosol]
   Reactome R-SPO-1675776, GO:0016309, EC 2.7.1.149
   This event has been computationally inferred from an event that has been demonstrated in another species.The inference is based on the homology mapping from PANTHER. Briefly, reactions for which all involved PhysicalEntities (in input, output and catalyst) have a mapped orthologue/paralogue (for complexes at least 75% of components must have a mapping) are inferred to the other species. High level events are also inferred for these events to allow for easier navigation.More details and caveats of the event inference in Reactome. For details on PANTHER see also: http://www.pantherdb.org/about.jsp
134. FITM2 binds TAGs: fit1 [endoplasmic reticulum membrane] [endoplasmic reticulum membrane] (species_11080890) + TAG [cytosol] [cytosol] => FITM2:TAGs [endoplasmic reticulum membrane] [endoplasmic reticulum membrane]
   catalyst: fit1 [endoplasmic reticulum membrane] [endoplasmic reticulum membrane] (species_11080890)
   Reactome R-SPO-8857686, GO:0170007
   This event has been computationally inferred from an event that has been demonstrated in another species.The inference is based on the homology mapping from PANTHER. Briefly, reactions for which all involved PhysicalEntities (in input, output and catalyst) have a mapped orthologue/paralogue (for complexes at least 75% of components must have a mapping) are inferred to the other species. High level events are also inferred for these events to allow for easier navigation.More details and caveats of the event inference in Reactome. For details on PANTHER see also: http://www.pantherdb.org/about.jsp
135. PI is hydrolyzed to 1-acyl LPI by PLA2[11]: PI [endoplasmic reticulum membrane] [endoplasmic reticulum membrane] + H2O [cytosol] [cytosol] => LCFA(-) [endoplasmic reticulum membrane] [endoplasmic reticulum membrane] + 1-acyl LPI [endoplasmic reticulum membrane] [endoplasmic reticulum membrane]
   catalyst: PLA2(11) [cytosol] [cytosol]
   Reactome R-SPO-1482825, GO:0004623, EC 3.1.1.4
   This event has been computationally inferred from an event that has been demonstrated in another species.The inference is based on the homology mapping from PANTHER. Briefly, reactions for which all involved PhysicalEntities (in input, output and catalyst) have a mapped orthologue/paralogue (for complexes at least 75% of components must have a mapping) are inferred to the other species. High level events are also inferred for these events to allow for easier navigation.More details and caveats of the event inference in Reactome. For details on PANTHER see also: http://www.pantherdb.org/about.jsp
136. ACLY tetramer transforms CIT to Ac-CoA: ATP [cytosol] [cytosol] + CoA-SH [cytosol] [cytosol] + CIT [cytosol] [cytosol] => ADP [cytosol] [cytosol] + OA [cytosol] [cytosol] + Pi [cytosol] [cytosol] + Ac-CoA [cytosol] [cytosol]
   catalyst: ACLY tetramer [cytosol] [cytosol]
   Reactome R-SPO-75848, GO:0003878, EC 2.3.3.8
   This event has been computationally inferred from an event that has been demonstrated in another species.The inference is based on the homology mapping from PANTHER. Briefly, reactions for which all involved PhysicalEntities (in input, output and catalyst) have a mapped orthologue/paralogue (for complexes at least 75% of components must have a mapping) are inferred to the other species. High level events are also inferred for these events to allow for easier navigation.More details and caveats of the event inference in Reactome. For details on PANTHER see also: http://www.pantherdb.org/about.jsp
137. PC is hydrolyzed to 1-acyl LPC by PLA2[6]: PC [endoplasmic reticulum membrane] [endoplasmic reticulum membrane] + H2O [cytosol] [cytosol] => LCFA(-) [endoplasmic reticulum membrane] [endoplasmic reticulum membrane] + 1-acyl LPC [endoplasmic reticulum membrane] [endoplasmic reticulum membrane]
   catalyst: Homologues of PLA2G4C [endoplasmic reticulum membrane] [endoplasmic reticulum membrane]
   Reactome R-SPO-1482816, GO:0004623, EC 3.1.1.4
   This event has been computationally inferred from an event that has been demonstrated in another species.The inference is based on the homology mapping from PANTHER. Briefly, reactions for which all involved PhysicalEntities (in input, output and catalyst) have a mapped orthologue/paralogue (for complexes at least 75% of components must have a mapping) are inferred to the other species. High level events are also inferred for these events to allow for easier navigation.More details and caveats of the event inference in Reactome. For details on PANTHER see also: http://www.pantherdb.org/about.jsp
138. HMGCR dimer binds statins: statins [cytosol] [cytosol] + HMGCR dimer [endoplasmic reticulum membrane] [endoplasmic reticulum membrane] => HMGCR dimer:statins [endoplasmic reticulum membrane] [endoplasmic reticulum membrane]
   Reactome R-SPO-9705584
   This event has been computationally inferred from an event that has been demonstrated in another species.The inference is based on the homology mapping from PANTHER. Briefly, reactions for which all involved PhysicalEntities (in input, output and catalyst) have a mapped orthologue/paralogue (for complexes at least 75% of components must have a mapping) are inferred to the other species. High level events are also inferred for these events to allow for easier navigation.More details and caveats of the event inference in Reactome. For details on PANTHER see also: http://www.pantherdb.org/about.jsp
139. 1-acyl LPI is acylated to PI by MBOAT7: 1-acyl LPI [endoplasmic reticulum membrane] [endoplasmic reticulum membrane] + acyl-CoA [cytosol] [cytosol] => CoA-SH [cytosol] [cytosol] + PI [endoplasmic reticulum membrane] [endoplasmic reticulum membrane]
   catalyst: ale1 [endoplasmic reticulum membrane] [endoplasmic reticulum membrane] (species_11070595)
   Reactome R-SPO-1482598, GO:0003841, EC 2.3.1.51
   This event has been computationally inferred from an event that has been demonstrated in another species.The inference is based on the homology mapping from PANTHER. Briefly, reactions for which all involved PhysicalEntities (in input, output and catalyst) have a mapped orthologue/paralogue (for complexes at least 75% of components must have a mapping) are inferred to the other species. High level events are also inferred for these events to allow for easier navigation.More details and caveats of the event inference in Reactome. For details on PANTHER see also: http://www.pantherdb.org/about.jsp
140. HMGCR dimer reduces bHMG-CoA to MVA: 2 H+ [cytosol] [cytosol] + bHMG-CoA [cytosol] [cytosol] + 2 NADPH [cytosol] [cytosol] => CoA-SH [cytosol] [cytosol] + MVA [cytosol] [cytosol] + 2 NADP+ [cytosol] [cytosol]
   catalyst: HMGCR dimer [endoplasmic reticulum membrane] [endoplasmic reticulum membrane]
   Reactome R-SPO-191352, GO:0004420, EC 1.1.1.34
   This event has been computationally inferred from an event that has been demonstrated in another species.The inference is based on the homology mapping from PANTHER. Briefly, reactions for which all involved PhysicalEntities (in input, output and catalyst) have a mapped orthologue/paralogue (for complexes at least 75% of components must have a mapping) are inferred to the other species. High level events are also inferred for these events to allow for easier navigation.More details and caveats of the event inference in Reactome. For details on PANTHER see also: http://www.pantherdb.org/about.jsp
141. ABCB11 transports bile salts from cytosol to extracellular region: ATP [cytosol] [cytosol] + bile salts [cytosol] [cytosol] + H2O [cytosol] [cytosol] => ADP [cytosol] [cytosol] + H+ [cytosol] [cytosol] + bile salts [extracellular region] [extracellular region] + Pi [cytosol] [cytosol]
   catalyst: Homologues of ABCB11 [plasma membrane] [plasma membrane]
   Reactome R-SPO-193362, GO:0015432
   This event has been computationally inferred from an event that has been demonstrated in another species.The inference is based on the homology mapping from PANTHER. Briefly, reactions for which all involved PhysicalEntities (in input, output and catalyst) have a mapped orthologue/paralogue (for complexes at least 75% of components must have a mapping) are inferred to the other species. High level events are also inferred for these events to allow for easier navigation.More details and caveats of the event inference in Reactome. For details on PANTHER see also: http://www.pantherdb.org/about.jsp
142. LTA4H:Zn2+ hydrolyses 7S(8)-epoxy-17(R)-HDHA to AT-RvD1 or AT-RvD2: 7S(8)-epoxy-17(R)-HDHA [cytosol] [cytosol] + H2O [cytosol] [cytosol] => AT-RvD1, AT-RvD2 [cytosol] [cytosol]
   catalyst: LTA4H:Zn2+ [cytosol] [cytosol]
   Reactome R-SPO-9020252, GO:0004301, EC 3.3.2.10
   This event has been computationally inferred from an event that has been demonstrated in another species.The inference is based on the homology mapping from PANTHER. Briefly, reactions for which all involved PhysicalEntities (in input, output and catalyst) have a mapped orthologue/paralogue (for complexes at least 75% of components must have a mapping) are inferred to the other species. High level events are also inferred for these events to allow for easier navigation.More details and caveats of the event inference in Reactome. For details on PANTHER see also: http://www.pantherdb.org/about.jsp
143. PI(3,5)P2 is dephosphorylated to PI5P by SYNJ/MTMs at the plasma membrane: PI(3,5)P2 [plasma membrane] [plasma membrane] + H2O [cytosol] [cytosol] => PI5P [plasma membrane] [plasma membrane] + Pi [cytosol] [cytosol]
   catalyst: MTM1,MTMR1,MTMR3,MTMR6,MTMR14,SYNJ1,SYNJ2 [cytosol] [cytosol]
   Reactome R-SPO-1676203, GO:0052629, EC 3.1.3.95
   This event has been computationally inferred from an event that has been demonstrated in another species.The inference is based on the homology mapping from PANTHER. Briefly, reactions for which all involved PhysicalEntities (in input, output and catalyst) have a mapped orthologue/paralogue (for complexes at least 75% of components must have a mapping) are inferred to the other species. High level events are also inferred for these events to allow for easier navigation.More details and caveats of the event inference in Reactome. For details on PANTHER see also: http://www.pantherdb.org/about.jsp
144. PA is dephosphorylated to DAG by LPIN: PA [endoplasmic reticulum membrane] [endoplasmic reticulum membrane] + H2O [cytosol] [cytosol] => DAG [endoplasmic reticulum membrane] [endoplasmic reticulum membrane] + Pi [cytosol] [cytosol]
   catalyst: LPIN [endoplasmic reticulum membrane] [endoplasmic reticulum membrane]
   Reactome R-SPO-1483203, GO:0008195, EC 3.1.3.4
   This event has been computationally inferred from an event that has been demonstrated in another species.The inference is based on the homology mapping from PANTHER. Briefly, reactions for which all involved PhysicalEntities (in input, output and catalyst) have a mapped orthologue/paralogue (for complexes at least 75% of components must have a mapping) are inferred to the other species. High level events are also inferred for these events to allow for easier navigation.More details and caveats of the event inference in Reactome. For details on PANTHER see also: http://www.pantherdb.org/about.jsp
145. AWAT1 transfers acyl group from acyl-CoA to ARACOH, forming wax esters: ARACOH [endoplasmic reticulum lumen] [endoplasmic reticulum lumen] + Acyl-CoA [endoplasmic reticulum lumen] [endoplasmic reticulum lumen] => CoA-SH [endoplasmic reticulum lumen] [endoplasmic reticulum lumen] + arachidyl ester [endoplasmic reticulum lumen] [endoplasmic reticulum lumen]
   catalyst: dga1 [endoplasmic reticulum membrane] [endoplasmic reticulum membrane] (species_11076642)
   Reactome R-SPO-5696424, GO:0047196, EC 2.3.1.75
   This event has been computationally inferred from an event that has been demonstrated in another species.The inference is based on the homology mapping from PANTHER. Briefly, reactions for which all involved PhysicalEntities (in input, output and catalyst) have a mapped orthologue/paralogue (for complexes at least 75% of components must have a mapping) are inferred to the other species. High level events are also inferred for these events to allow for easier navigation.More details and caveats of the event inference in Reactome. For details on PANTHER see also: http://www.pantherdb.org/about.jsp
146. DAG is acylated to TAG by DGAT1/2: acyl-CoA [cytosol] [cytosol] + DAG [endoplasmic reticulum membrane] [endoplasmic reticulum membrane] => CoA-SH [cytosol] [cytosol] + TAG [endoplasmic reticulum membrane] [endoplasmic reticulum membrane]
   catalyst: dga1 [endoplasmic reticulum membrane] [endoplasmic reticulum membrane] (species_11069409)
   Reactome R-SPO-1482889, GO:0004144, EC 2.3.1.20
   This event has been computationally inferred from an event that has been demonstrated in another species.The inference is based on the homology mapping from PANTHER. Briefly, reactions for which all involved PhysicalEntities (in input, output and catalyst) have a mapped orthologue/paralogue (for complexes at least 75% of components must have a mapping) are inferred to the other species. High level events are also inferred for these events to allow for easier navigation.More details and caveats of the event inference in Reactome. For details on PANTHER see also: http://www.pantherdb.org/about.jsp
147. 1-acyl LPC is hydrolyzed to GPCho by PLA2[8]: 1-acyl LPC [endoplasmic reticulum membrane] [endoplasmic reticulum membrane] + H2O [cytosol] [cytosol] => LCFA(-) [endoplasmic reticulum membrane] [endoplasmic reticulum membrane] + GPCho [cytosol] [cytosol]
   catalyst: PLA2(8) [cytosol] [cytosol]
   Reactome R-SPO-1482685, GO:0004622, EC 3.1.1.5
   This event has been computationally inferred from an event that has been demonstrated in another species.The inference is based on the homology mapping from PANTHER. Briefly, reactions for which all involved PhysicalEntities (in input, output and catalyst) have a mapped orthologue/paralogue (for complexes at least 75% of components must have a mapping) are inferred to the other species. High level events are also inferred for these events to allow for easier navigation.More details and caveats of the event inference in Reactome. For details on PANTHER see also: http://www.pantherdb.org/about.jsp
148. DDHD1,2 hydrolyse PA: PA [plasma membrane] [plasma membrane] + H2O [cytosol] [cytosol] => LCFA(-) [plasma membrane] [plasma membrane] + 1-acyl LPA [plasma membrane] [plasma membrane]
   catalyst: DDHD1,2 [cytosol] [cytosol]
   Reactome R-SPO-6786650, GO:0004620, EC 3.1.1
   This event has been computationally inferred from an event that has been demonstrated in another species.The inference is based on the homology mapping from PANTHER. Briefly, reactions for which all involved PhysicalEntities (in input, output and catalyst) have a mapped orthologue/paralogue (for complexes at least 75% of components must have a mapping) are inferred to the other species. High level events are also inferred for these events to allow for easier navigation.More details and caveats of the event inference in Reactome. For details on PANTHER see also: http://www.pantherdb.org/about.jsp
149. Cholesta-7,24-dien-3beta-ol is desaturated to form cholesta-5,7,24-trien-3beta-ol: CHdOL [endoplasmic reticulum membrane] [endoplasmic reticulum membrane] + H+ [cytosol] [cytosol] + O2 [cytosol] [cytosol] + NADPH [cytosol] [cytosol] => 7dhDESOL [endoplasmic reticulum membrane] [endoplasmic reticulum membrane] + NADP+ [cytosol] [cytosol] + 2 H2O [cytosol] [cytosol]
   catalyst: erg32 [endoplasmic reticulum membrane] [endoplasmic reticulum membrane]
   Reactome R-SPO-195664, GO:0000248
   This event has been computationally inferred from an event that has been demonstrated in another species.The inference is based on the homology mapping from PANTHER. Briefly, reactions for which all involved PhysicalEntities (in input, output and catalyst) have a mapped orthologue/paralogue (for complexes at least 75% of components must have a mapping) are inferred to the other species. High level events are also inferred for these events to allow for easier navigation.More details and caveats of the event inference in Reactome. For details on PANTHER see also: http://www.pantherdb.org/about.jsp
150. PI3P is dephosphorylated to PI by MTMR2:SBF1: PI3P [endoplasmic reticulum membrane] [endoplasmic reticulum membrane] + H2O [cytosol] [cytosol] => PI [endoplasmic reticulum membrane] [endoplasmic reticulum membrane] + Pi [cytosol] [cytosol]
   catalyst: MTMR2:SBF1 [endoplasmic reticulum membrane] [endoplasmic reticulum membrane]
   Reactome R-SPO-6809777, GO:0004438, EC 3.1.3.64
   This event has been computationally inferred from an event that has been demonstrated in another species.The inference is based on the homology mapping from PANTHER. Briefly, reactions for which all involved PhysicalEntities (in input, output and catalyst) have a mapped orthologue/paralogue (for complexes at least 75% of components must have a mapping) are inferred to the other species. High level events are also inferred for these events to allow for easier navigation.More details and caveats of the event inference in Reactome. For details on PANTHER see also: http://www.pantherdb.org/about.jsp
151. LTA4 is hydolysed to LTB4 by LTA4H: H2O [cytosol] [cytosol] + LTA4 [cytosol] [cytosol] => LTB4 [cytosol] [cytosol]
   catalyst: LTA4H:Zn2+ [cytosol] [cytosol]
   Reactome R-SPO-266072, GO:0004463, EC 3.3.2.6
   This event has been computationally inferred from an event that has been demonstrated in another species.The inference is based on the homology mapping from PANTHER. Briefly, reactions for which all involved PhysicalEntities (in input, output and catalyst) have a mapped orthologue/paralogue (for complexes at least 75% of components must have a mapping) are inferred to the other species. High level events are also inferred for these events to allow for easier navigation.More details and caveats of the event inference in Reactome. For details on PANTHER see also: http://www.pantherdb.org/about.jsp
152. Prostaglandin E synthase isomerizes PGH2 to PGE2: PGH2 [cytosol] [cytosol] => PGE2 [cytosol] [cytosol]
   catalyst: wos2 [cytosol] [cytosol]
   Reactome R-SPO-265295, GO:0050220, EC 5.3.99.3
   This event has been computationally inferred from an event that has been demonstrated in another species.The inference is based on the homology mapping from PANTHER. Briefly, reactions for which all involved PhysicalEntities (in input, output and catalyst) have a mapped orthologue/paralogue (for complexes at least 75% of components must have a mapping) are inferred to the other species. High level events are also inferred for these events to allow for easier navigation.More details and caveats of the event inference in Reactome. For details on PANTHER see also: http://www.pantherdb.org/about.jsp
153. MTMR12 binds MTMR2: MTMR2 [cytosol] [cytosol] + MTMR12 [cytosol] [cytosol] => MTMR2:MTMR12 [cytosol] [cytosol]
   Reactome R-SPO-6809707
   This event has been computationally inferred from an event that has been demonstrated in another species.The inference is based on the homology mapping from PANTHER. Briefly, reactions for which all involved PhysicalEntities (in input, output and catalyst) have a mapped orthologue/paralogue (for complexes at least 75% of components must have a mapping) are inferred to the other species. High level events are also inferred for these events to allow for easier navigation.More details and caveats of the event inference in Reactome. For details on PANTHER see also: http://www.pantherdb.org/about.jsp
154. 1,2-diacyl-glycerol 3-phosphate + H2O => 1,2-diacyl-glycerol + orthophosphate: H2O [cytosol] [cytosol] + 1,2-daG3P [cytosol] [cytosol] => Pi [cytosol] [cytosol] + DAG [cytosol] [cytosol]
   catalyst: ned1 [endoplasmic reticulum membrane] [endoplasmic reticulum membrane]
   Reactome R-SPO-75899, GO:0008195, EC 3.1.3.4
   This event has been computationally inferred from an event that has been demonstrated in another species.The inference is based on the homology mapping from PANTHER. Briefly, reactions for which all involved PhysicalEntities (in input, output and catalyst) have a mapped orthologue/paralogue (for complexes at least 75% of components must have a mapping) are inferred to the other species. High level events are also inferred for these events to allow for easier navigation.More details and caveats of the event inference in Reactome. For details on PANTHER see also: http://www.pantherdb.org/about.jsp
155. acetoacetic acid + NADH + H+ <=> beta-hydroxybutyrate + NAD+: NADH [mitochondrial matrix] [mitochondrial matrix] + H+ [mitochondrial matrix] [mitochondrial matrix] + ACA [mitochondrial matrix] [mitochondrial matrix] => bHBA [mitochondrial matrix] [mitochondrial matrix] + NAD+ [mitochondrial matrix] [mitochondrial matrix]
   catalyst: BDH1 tetramer [mitochondrial matrix] [mitochondrial matrix]
   Reactome R-SPO-73912, GO:0003858, EC 1.1.1.30
   This event has been computationally inferred from an event that has been demonstrated in another species.The inference is based on the homology mapping from PANTHER. Briefly, reactions for which all involved PhysicalEntities (in input, output and catalyst) have a mapped orthologue/paralogue (for complexes at least 75% of components must have a mapping) are inferred to the other species. High level events are also inferred for these events to allow for easier navigation.More details and caveats of the event inference in Reactome. For details on PANTHER see also: http://www.pantherdb.org/about.jsp
156. 2-acyl LPC is hydrolyzed to GPCho by PLA2[8]: H2O [cytosol] [cytosol] + 2-acyl LPC [endoplasmic reticulum membrane] [endoplasmic reticulum membrane] => LCFA(-) [endoplasmic reticulum membrane] [endoplasmic reticulum membrane] + GPCho [cytosol] [cytosol]
   catalyst: PLA2(8) [cytosol] [cytosol]
   Reactome R-SPO-1482612, GO:0004622, EC 3.1.1.5
   This event has been computationally inferred from an event that has been demonstrated in another species.The inference is based on the homology mapping from PANTHER. Briefly, reactions for which all involved PhysicalEntities (in input, output and catalyst) have a mapped orthologue/paralogue (for complexes at least 75% of components must have a mapping) are inferred to the other species. High level events are also inferred for these events to allow for easier navigation.More details and caveats of the event inference in Reactome. For details on PANTHER see also: http://www.pantherdb.org/about.jsp
157. TM7SF2 reduces 4,4-diMeCholesta-8,14-dien-3-ol to 4,4-diMe5-cholest-8-en-3-ol: H+ [cytosol] [cytosol] + 4,4-diMe-8,14-cholestadien-3b-ol [endoplasmic reticulum membrane] [endoplasmic reticulum membrane] + NADPH [cytosol] [cytosol] => 4,4-diMe-5-cholest-8-en-3-ol [endoplasmic reticulum membrane] [endoplasmic reticulum membrane] + NADP+ [cytosol] [cytosol]
   catalyst: TM7SF2 [endoplasmic reticulum membrane] [endoplasmic reticulum membrane]
   Reactome R-SPO-9946140, GO:0050613, EC 1.3.1.70
   This event has been computationally inferred from an event that has been demonstrated in another species.The inference is based on the homology mapping from PANTHER. Briefly, reactions for which all involved PhysicalEntities (in input, output and catalyst) have a mapped orthologue/paralogue (for complexes at least 75% of components must have a mapping) are inferred to the other species. High level events are also inferred for these events to allow for easier navigation.More details and caveats of the event inference in Reactome. For details on PANTHER see also: http://www.pantherdb.org/about.jsp
158. PI3P is dephosphorylated to PI by MTM1:MTMR12: PI3P [early endosome membrane] [early endosome membrane] + H2O [cytosol] [cytosol] => PI [early endosome membrane] [early endosome membrane] + Pi [cytosol] [cytosol]
   catalyst: MTM1:MTMR12 [cytosol] [cytosol]
   Reactome R-SPO-6809720, GO:0004438, EC 3.1.3.64
   This event has been computationally inferred from an event that has been demonstrated in another species.The inference is based on the homology mapping from PANTHER. Briefly, reactions for which all involved PhysicalEntities (in input, output and catalyst) have a mapped orthologue/paralogue (for complexes at least 75% of components must have a mapping) are inferred to the other species. High level events are also inferred for these events to allow for easier navigation.More details and caveats of the event inference in Reactome. For details on PANTHER see also: http://www.pantherdb.org/about.jsp